Organism: Mus musculus
Source: TRRUST v2
Content: regulatory links found by sentence-based text mining and checked by hand

Repressed targets (1):
- Rac1 (Rac family small GTPase 1): PMID 21645877

Transcription factor: Fmr1 (fragile X messenger ribonucleoprotein 1)
